Romicil (cpd01337) in ModelSEED biochemistry

formula C35H62NO12, charge 1, mass 688.0; SMILES CO[C@H]1C[C@H](O[C@H]2[C@H](C)[C@@H](O[C@@H]3O[C@H](C)C[C@H]([NH+](C)C)[C@H]3O)[C@@H](C)C[C@@]3(CO3)C(=O)[C@H](C)[C@@H](O)[C@@H](C)[C@@H](C)OC(=O)[C@@H]2C)O[C@@H](C)[C@@H]1O; InChIKey RZPAKFUAFGMUPI-QESOVKLGSA-O

Synonyms: (3R,5R,6S,7R,8R,11R,12S,13R,14S,15S)-6-hydroxy-5,7,8,11,13,15-hexamethyl-4,10-dioxo-14-[3,4,6-trideoxy-3-(dimethylazaniumyl)-beta-D-xylo-hexopyranosyloxy]-1,9-dioxaspiro[2.13]hexadec-12-yl 2,6-dideoxy-3-O-methyl-alpha-L-arabino-hexopyranoside; Amimycin; Landomycin; Matromycin; Oleandomycin; amimycin; landomycin; matromycin

KEGG C01946; MetaCyc OLEANDOMYCIN; ChEBI 57933

Formed in:
- dTDP-D-desosamine + L-Oleandrosyl-oleandolide <=> H+ + dTDP + Romicil (rxn04318, EC 2.4.1.-)
- H2O [inside] + ATP [inside] + Romicil [inside] => ADP [inside] + Phosphate [inside] + H+ [inside] + Romicil [outside] (rxn18889, EC 3.6.3.44)
- H2O + glucosyl-oleandomycin <=> beta-D-Glucose + Romicil (rxn23250, EC 3.2.1.-)
- dTDP-alpha-D-desosamine + L-Oleandrosyl-oleandolide <=> H+ + dTDP + Romicil (rxn39725)
- H2O + glucosyl-oleandomycin => D-Glucose + Romicil (rxn48516)
Consumed in:
- ATP + Romicil <=> ADP + H+ + Oleandomycin 2'-O-phosphate (rxn02682, EC 2.7.1.136)
- UDP-glucose + Romicil <=> UDP + H+ + glucosyl-oleandomycin (rxn23249, EC 2.4.1.-)